Aromatic amino acid transport protein AroP (aroP, PA3000); also called General aromatic amino acid permease

Organism: Pseudomonas aeruginosa PAO1
Location: Cell inner membrane; Multi-pass membrane protein
General function: Involved in transport
Specific function: Permease that is involved in the transport across the cytoplasmic membrane of the aromatic amino acids (phenylalanine, tyrosine, and tryptophan)

Reactions:
L-cysteine[cytosol] => L-cysteine[periplasm]

Metabolites:
D-Phenylalanine; Hydrogen ion; L-Histidine; L-Phenylalanine; L-Tryptophan; L-Tyrosine

Gene Ontology:
Component: cell part; integral to membrane; intrinsic to membrane; membrane; membrane part
Function: active transmembrane transporter activity; amine transmembrane transporter activity; amino acid transmembrane transporter activity; transmembrane transporter activity; transporter activity
Process: amine transport; amino acid transport; establishment of localization; transmembrane transport; transport